Relations of Homo sapiens AACS in HumanCyc, through Pathway Commons
These relations were computed from reaction records, so a cited paper may support only one of the underlying steps.

AACS catalyses a step that follows the step catalysed by AANAT [PMID 7061490, 8661026, 10722724, 10843999, 12623130, 13084583 and 2 more]; ABHD5; ACAA1; ACAT1 [PMID 17371050]; ACAT2 [PMID 7061490, 7911016, 9380443, 10843999, 12623130, 15733928 and 2 more]; ACOT1 [PMID 7061490, 11696000, 12623130, 15638818, 16423998, 16934754 and 11 more]; ACOT12 [PMID 238571, 2901103, 6109001, 7061490, 10843999, 11696000 and 18 more]; ACOT2 [PMID 16940157]; ACOT4 [PMID 16940157]; ACOT7 [PMID 7061490, 11696000, 12623130, 15638818, 16423998, 16934754 and 11 more]; ACOT8; ACOT9; ADHFE1; AGPAT1 [PMID 838734, 7061490, 9212163, 9461603, 10843999, 12623130 and 11 more]; AGPAT2 [PMID 7061490, 9212163, 9461603, 10843999, 12623130, 15367102 and 10 more]; AGPAT3 [PMID 7061490, 9212163, 9461603, 12623130, 12925777, 15367102 and 14 more]; AGPAT4 [PMID 7061490, 9212163, 9461603, 10843999, 12623130, 15367102 and 10 more]; AGPAT5 [PMID 7061490, 9212163, 9461603, 10843999, 12623130, 15367102 and 11 more]; ALAS1 [PMID 2095458]; ALAS2 [PMID 2095458]; AWAT1; AWAT2 [PMID 7061490, 12623130, 15220349, 15671038, 16106050, 20102333 and 3 more]; BAAT [PMID 2037576, 7061490, 8034703, 9153233, 10092594, 10578051 and 15 more]; BDH1 [PMID 1639787]; BDH2 [PMID 7061490, 12623130, 16380372, 20102333, 23396451].
AACS catalyses a step that follows the step catalysed by CERS1 [PMID 7061490, 9872981, 12623130, 16100120, 16793762, 18165233 and 10 more]; CERS2 [PMID 7061490, 12623130, 16100120, 16793762, 18165233, 20102333 and 10 more]; CERS3 [PMID 7061490, 12623130, 16100120, 16793762, 18165233, 20102333 and 10 more]; CERS4 [PMID 7061490, 12623130, 12912983, 16100120, 16793762, 18165233 and 10 more]; CERS5 [PMID 7061490, 12623130, 16100120, 16793762, 18165233, 20102333 and 9 more]; CERS6 [PMID 7061490, 12623130, 15823095, 16100120, 16793762, 18165233 and 11 more]; CHAT [PMID 1339386, 7061490, 10843999, 10861222, 12623130, 20102333 and 1 more]; CLYBL [PMID 10843999, 11741334, 12623130, 24334609]; COASY [PMID 7061490, 10843999, 11923312, 11994049, 12623130, 14514684 and 2 more]; CPT1A [PMID 44, 1988962, 3955080, 7061490, 7551818, 7977144 and 43 more]; CPT1B [PMID 44, 1988962, 3955080, 7061490, 7551818, 7977144 and 42 more]; CPT1C [PMID 44, 1988962, 3955080, 7551818, 7977144, 8214594 and 32 more]; CPT2 [PMID 44, 1528846, 1988962, 3955080, 7551818, 7977144 and 33 more]; CRAT [PMID 12526798]; CROT [PMID 10486279]; DGAT1 [PMID 7061490, 9756920, 10843999, 11481335, 11672446, 12623130 and 4 more]; DGAT2 [PMID 7061490, 9756920, 10843999, 11481335, 11672446, 12623130 and 4 more]; DLAT [PMID 2198287]; ELOVL1 [PMID 7061490, 12371743, 12623130, 16036915, 18728184, 20102333 and 3 more]; ELOVL2 [PMID 7061490, 12371743, 12623130, 20102333, 20937905, 23396451]; ELOVL4 [PMID 7061490, 10843999, 11138005, 12623130, 15189125, 16036915 and 4 more]; ELOVL5 [PMID 7061490, 10970790, 12371743, 12623130, 20102333, 20937905 and 1 more]; ELOVL6 [PMID 7061490, 11567032, 12623130, 19505953, 20102333, 20937905 and 2 more]; ELOVL7 [PMID 7061490, 12623130, 19505953, 19826053, 20102333, 20937905 and 2 more]; FAH [PMID 1998338, 2195095, 5027618, 7061490, 8364576, 11127930 and 4 more].
AACS catalyses a step that follows the step catalysed by FAR1 [PMID 7061490, 12623130, 15220348, 20102333, 23396451]; FAR2 [PMID 7061490, 12623130, 15220348, 20102333, 23396451]; FASN [PMID 2669958, 7061490, 7567999, 9759482, 10843999, 11756679 and 7 more]; GCAT; GLYAT; GLYATL1; GLYATL2; GNPAT [PMID 7061490, 8186247, 9459311, 9536089, 10553003, 10843999 and 3 more]; GNPNAT1 [PMID 7061490, 10843999, 12623130, 18675810, 20102333, 23396451]; GPAM [PMID 7061490, 12623130, 18238778, 18718904, 19336658, 20102333 and 1 more]; GPAT2 [PMID 7061490, 12623130, 18238778, 18718904, 19336658, 20102333 and 1 more]; GPAT3 [PMID 7061490, 9212163, 9461603, 12623130, 15367102, 16495223 and 9 more]; GPAT4 [PMID 7061490, 9212163, 9461603, 10843999, 12623130, 15367102 and 12 more]; HGSNAT; HIBCH [PMID 8824301, 10843999, 12623130, 13457352]; HMGCL [PMID 8027038]; HMGCLL1 [PMID 7061490, 12623130, 20102333, 22847177, 22865860, 23396451]; HMGCR [PMID 1967820, 6833883, 7061490, 10698924, 10843999, 12623130 and 4 more]; HMGCS1 [PMID 1358203, 7061490, 7913309, 10843999, 12623130, 20102333 and 1 more]; HMGCS2 [PMID 1358203, 7893153, 10843999, 12623130]; KAT2A [PMID 29211711]; LCLAT1 [PMID 7061490, 9212163, 9461603, 12623130, 15152008, 15367102 and 11 more]; LPCAT1 [PMID 7061490, 9212163, 9461603, 12623130, 15367102, 15485873 and 15 more]; LPCAT2 [PMID 7061490, 12623130, 16243729, 16704971, 16864775, 17182612 and 5 more]; LPCAT3 [PMID 7061490, 12623130, 16243729, 16704971, 16864775, 17182612 and 8 more].
AACS catalyses a step that follows the step catalysed by LPCAT4 [PMID 7061490, 9212163, 9461603, 12623130, 15367102, 15485873 and 18 more]; LRAT; MBOAT1 [PMID 7061490, 12623130, 18195019, 18287005, 18458083, 18772128 and 4 more]; MBOAT2 [PMID 7061490, 12623130, 16243729, 16704971, 16864775, 17182612 and 8 more]; MBOAT7 [PMID 7061490, 12623130, 18094042, 18772128, 20102333, 23396451]; MOGAT1 [PMID 7061490, 10843999, 12618427, 12623130, 12824082, 14970677 and 3 more]; MOGAT2 [PMID 7061490, 10843999, 12618427, 12623130, 12824082, 14970677 and 3 more]; MOGAT3 [PMID 7061490, 12618427, 12623130, 12824082, 14970677, 20102333 and 2 more]; NAA20 [PMID 18570629]; NAA25 [PMID 18570629]; NAGS [PMID 7126172]; NAT1 [PMID 7061490, 9024171, 12623130, 19842618, 20102333, 23396451]; NAT2 [PMID 7061490, 9024171, 12623130, 19842618, 20102333, 23396451]; NAT8; NMT1 [PMID 3006923, 7061490, 7797518, 8124721, 8151761, 9353336 and 5 more]; NMT2 [PMID 1548743, 3006923, 7061490, 9353336, 9506952, 11527981 and 4 more]; SAT1 [PMID 1985966, 7061490, 7873553, 8360194, 10843999, 12623130 and 4 more]; SAT2 [PMID 10843999, 12623130, 12803540]; SLC16A1; SLC16A7 [PMID 7835905, 8476015, 9425115, 9508842, 9649795, 9786900 and 5 more]; SLC16A8; SOAT1 [PMID 7061490, 8049197, 8407899, 9020103, 9756920, 9857049 and 9 more]; SOAT2 [PMID 7061490, 8049197, 8407899, 9756920, 10438503, 10843999 and 6 more]; SPTLC1 [PMID 7061490, 9363775, 10722674, 10843999, 12623130, 17023427 and 12 more]; SPTLC2 [PMID 7061490, 9363775, 10722674, 10843999, 12623130, 17023427 and 12 more].
AACS catalyses a step that follows the step catalysed by SPTLC3 [PMID 7061490, 9363775, 10722674, 12623130, 17023427, 17331073 and 11 more]; SPTSSA [PMID 7061490, 9363775, 10722674, 12623130, 17023427, 17331073 and 11 more].
AACS catalyses a step that precedes the step catalysed by ACAT1 [PMID 17371050]; ACAT2 [PMID 10843999, 12623130, 15733928]; AK1 [PMID 10843999, 12623130]; AK2 [PMID 5484814, 6182143, 7061490, 12623130, 20102333, 23396451]; AK3; AK4; AK5 [PMID 9434148, 10215863, 10843999, 12623130]; AK7 [PMID 10843999, 12623130]; AK8; AMPD1 [PMID 1400401, 1429593, 2345176, 7061490, 9857047, 10843999 and 3 more]; AMPD2 [PMID 1400401, 1429593, 2345176, 7061490, 7646062, 9857047 and 5 more]; AMPD3 [PMID 1400401, 1429593, 2345176, 7061490, 9857047, 10843999 and 3 more]; HMGCS1 [PMID 1358203, 7061490, 7913309, 10843999, 12623130, 20102333 and 1 more]; HMGCS2 [PMID 1358203, 7893153, 10843999, 12623130]; NT5C1A [PMID 8967393, 11133996]; NT5C1B [PMID 7061490, 11690631, 12623130, 12750059, 20102333, 23396451]; NT5C2 [PMID 10843999, 11133996, 12623130]; NT5C3A; NT5E.
AACS controls consumption of acetoacetate [PMID 7061490, 12623130, 20102333, 23396451]; coenzyme A(4-) [PMID 7061490, 10843999, 12623130, 20102333, 23396451].
AACS controls production of acetoacetyl-CoA(4-) [PMID 7061490, 12623130, 20102333, 23396451]; adenosine 5'-monophosphate(2-) [PMID 7061490, 12623130, 20102333, 23396451].